GLUM (cpd00276) in ModelSEED biochemistry

formula C6H14NO5, charge 1, mass 180.0; SMILES [NH3+][C@H]1C(O)O[C@H](CO)[C@@H](O)[C@@H]1O; InChIKey MSWZFWKMSRAUBD-IVMDWMLBSA-O

Synonyms: 2-Amino-2-deoxy-D-glucose; 2-amino-2-deoxyglucose; 2-azaniumyl-2-deoxy-D-glucopyranose; Chitosamine; D-Glucosamine; D-glucosamine; GLUCOSAMINE; chitosamine

KEGG C00329; MetaCyc GLUCOSAMINE; ChEBI 58723; BiGG gam

Formed in:
- H2O + N-Acetyl-D-glucosamine <=> Acetate + GLUM (rxn00891, EC 3.5.1.33)
- H2O + N-Sulfo-D-glucosamine => Sulfate + GLUM (rxn01441, EC 3.10.1.1)
- H2O => GLUM (rxn06063, EC 2.7.1.59, 3.2.1.14)
- GLUM [inside] <=> GLUM [outside] (rxn08593)
- H+ [inside] + GLUM [outside] <=> H+ [outside] + GLUM [inside] (rxn12526)
- (nothing) => GLUM (rxn17944, EC 3.2.1.165)
- H2O + N-sulfo-D-glucosamine => Sulfate + GLUM (rxn20237, EC 3.10.1.1)
- H2O + 2-acetamido-4-O-(2-amino-2-deoxy-beta-D-glucopyranosyl)-2-deoxy-D-glucose => N-Acetyl-D-glucosamine + GLUM (rxn22987, EC 3.2.1.-)
- H2O + beta-D-glucosaminyl-(1->4)-beta-D-glucosamine-6-phosphate <=> GLUM + D-Glucosamine phosphate (rxn23060, EC 3.2.1.-)
- H2O + CPD-15993 <=> GLUM + D-Glucosamine phosphate (rxn40603, EC 3.2.1.-)
- H2O + D-Glucosamine phosphate => Phosphate + GLUM (rxn41630)
- H2O + N-monoacetylchitobiose 6'-phosphate => GLUM + N-Acetyl-D-glucosamine 6-phosphate (rxn42471, EC 3.2.1.86)
- H2O + Chitosan <=> GLUM + Chitosan (rxn60828)
Consumed in:
- Acetyl-CoA + GLUM <=> CoA + H+ + N-Acetyl-D-glucosamine (rxn00895, EC 2.3.1.3)
- ATP + GLUM <=> ADP + H+ + D-Glucosamine phosphate (rxn01439, EC 2.7.1.1, 2.7.1.8)
- H2O + O2 + GLUM => H2O2 + H+ + Glucosaminate (rxn01440, EC 1.1.3.-)
- ITP + GLUM <=> H+ + IDP + D-Glucosamine phosphate (rxn01442, EC 2.7.1.1)
- dATP + GLUM <=> H+ + dADP + D-Glucosamine phosphate (rxn01443, EC 2.7.1.1)
- Phosphoenolpyruvate [inside] + GLUM [outside] <=> Pyruvate [inside] + D-Glucosamine phosphate [inside] (rxn05569)
- GLUM + Protein N-pros-phosphohistidine <=> D-Glucosamine phosphate + Protein histidine (rxn06202, EC 2.7.1.69)
- GLUM <=> H2O + Chitosan (rxn15605, EC 3.2.1.165)
- ADP + GLUM <=> AMP + H+ + D-Glucosamine phosphate (rxn22988, EC 2.7.1.147)
- H+ [inside] + GLUM [outside] + PTSH-PHOSPHORYLATED [inside] <=> D-Glucosamine phosphate [inside] + Protein-Histidines [inside] (rxn44080)
- GLUM [outside] + N(pros)-phospho-L-histidyl-[protein] [inside] <=> D-Glucosamine phosphate [inside] + L-histidyl-[protein] [inside] (rxn50637)